# tetracenomycin F2 cyclase
KEGG ortholog K15968
Symbol: tcmI
EC: 4.2.1.154

Reactions catalysed
  Tetracenomycin F2 <=> Tetracenomycin F1 + H2O (R06699)

Pathways
  Biosynthesis of type II polyketide products (map01057)
  Metabolic pathways (map01100)
  Biosynthesis of secondary metabolites (map01110)

Modules
  Tetracenomycin C/8-demethyltetracenomycin C biosynthesis, tetracenomycin F2 => tetracenomycin C/8-demethyltetracenomycin C (M00783)

Functional classification
  KEGG Orthology (KO) > Brite Hierarchies > Protein families: metabolism > Polyketide biosynthesis proteins
  Enzymes > 4. Lyases > 4.2  Carbon-oxygen lyases > 4.2.1  Hydro-lyases > 4.2.1.154  tetracenomycin F2 cyclase
  Polyketide biosynthesis proteins > Polyketide tailoring proteins > Others

References
  Thompson TB et al. Structural and functional analysis of tetracenomycin F2 cyclase from Streptomyces glaucescens. A type II polyketide cyclase. J Biol Chem 279:37956-63 (2004) doi:10.1074/jbc.M406144200
  Shen B and Hutchinson CR. Tetracenomycin F2 cyclase: intramolecular aldol condensation in the biosynthesis of tetracenomycin C in Streptomyces glaucescens. Biochemistry 32:11149-54 (1993) PMID:8218177
  Summers RG et al. The tcmVI region of the tetracenomycin C biosynthetic gene cluster of Streptomyces glaucescens encodes the tetracenomycin F1 monooxygenase, tetracenomycin F2 cyclase, and, most likely, a second cyclase. J Bacteriol 175:7571-80 (1993) PMID:8244926
